NSD2 (Homo sapiens): relations recorded in PhosphoSitePlus

NSD2 has its phosphorylation controlled by AKT1 [PMID 19690332, 21712546, 23186163, 23749302, 24719451, 27251275 and 1 more]; ATM [PMID 17525332, 20068231, 21293379, 23186163, 23312004, 24719451 and 2 more]; AURKA [PMID 19691289, 21712546, 23749302, 25159151, 35389552].
NSD2 has its state changed by ATM [PMID 17525332, 20068231, 21293379, 23186163, 23312004, 24719451 and 2 more].